Target: SLC26A9
Organism: Homo sapiens
Identifier: Q7LBE3
Protein name: Solute carrier family 26 member 9

Regulation collected from pathway and interaction resources:
AR (Androgen receptor) regulates transcription of SLC26A9 [HTRIdb; PMID 20610535]
HMX2 (Homeobox protein HMX2) induces transcription of SLC26A9 [ExTRI, NTNU.Curated; PMID 20171206]

Intercellular roles and location: cell surface, extracellular, intracellular, ion channel, peripheral, plasma membrane, receptor, transmembrane, transporter